The PI3K/mTOR signalling pathway with pharmacological agents in pre-clinical/clinical development for CLL indicated
Pharmacological targeting of PI3K isoforms as a therapeutic strategy in chronic lymphocytic leukaemia. Matthew D. Blunt, et al. Leuk Res Rep. 2015;4(2):60-63. PMC4588368, F1

Schematic representation of the PI3K/mTOR signalling pathway with pharmacological agents in pre-clinical/clinical development for CLL indicated. (A) PI3K activation by receptor ligation induces re-localisation and activation of AKT (amongst other proteins not shown) which in turn initiates downstream signalling events crucial for CLL survival and proliferation. PI3K inhibitors in pre-clinical development, clinical trials or approved for CLL treatment are indicted. mTOR exists in two complexes; mTORC1 which phosphorylates S6 kinase and 4E-BP1 (eukaryotic translation initiation factor 4E-binding proteins) thereby promoting translation and protein synthesis and mTORC2 which phosphorylates and thus enhances the activation of AKT. (B) S6 kinase is activated downstream of PI3K and mTORC1 and promotes ribosomal translational activity. S6 kinase also acts in a negative feedback loop to constrain further PI3K mediated signalling. Selective inhibition of mTORC1 (for example by everolimus as indicated) abrogates S6 kinase mediated negative feedback mechanisms and leads to enhancement of PI3K mediated signalling and AKT activation. This effect is thought to have limited the efficacy of mTOR inhibitors alone in the clinic for various cancers. Use of a dual PI3K/mTOR inhibitor (for example PF-04691502 as indicated) prevents this amplification of PI3K signalling by preventing the phosphorylation of AKT by mTORC2 and by directly inhibiting PI3K.
